# TRMT112 (tRNA methyltransferase activator subunit 11-2)

Organism: Homo sapiens
Source: CollecTRI2
Regulator class: candidate transcription cofactor
Content: signed links from curated resources and from text mining of abstracts (ExTRI2); counts in brackets are statements of an increase or a decrease

Activated targets (4):
- ALKBH8 (alkB homolog 8, tRNA methyltransferase): ExTRI2; PMID 21478168
- HEMK2 (HemK methyltransferase 2, ETF1 glutamine and histone H4 lysine): ExTRI2; PMID 31466382, 21478168
- METTL5 (methyltransferase 5, N6-adenosine): ExTRI2; PMID 31328227
- TRMT11 (tRNA methyltransferase 11): ExTRI2 (2 up, 0 down); PMID 21478168, 27986851

Targets with no sign in the literature, given a positive sign by the database's default rules (2):
- ISG15 (ISG15 ubiquitin like modifier): ExTRI2; PMID 35088887
- PRDX5 (peroxiredoxin 5): ExTRI2; PMID 29422028
